Participants:
- D-ribitol 5-phosphate [D-ribitol 5-phosphate(2−)]: CHEBI:57695; formula C5H11O8P, charge -2; SMILES O=P([O-])([O-])OC[C@@H](O)[C@@H](O)[C@@H](O)CO
- H2O [water]: CHEBI:15377; formula H2O, charge 0; SMILES O
- ribitol: CHEBI:15963; formula C5H12O5, charge 0; SMILES OC[C@@H](O)[C@@H](O)[C@@H](O)CO
- phosphate [hydrogenphosphate]: CHEBI:43474; formula HO4P, charge -2; SMILES O=P([O-])([O-])O
Reaction SMILES (left to right): O=P([O-])([O-])OC[C@@H](O)[C@@H](O)[C@@H](O)CO.[H]O[H]>>OC[C@@H](O)[C@@H](O)[C@@H](O)CO.O=P([O-])([O-])O
Status: approved, chemically balanced.

Enzymes curated in Swiss-Prot (3 proteins, 3 organisms):
- Bacteroides thetaiotaomicron (strain ATCC 29148 / DSM 2079 / JCM 5827 / CCUG 10774 / NCTC 10582 / VPI-5482 / E50): BT_0970, D-ribitol-5-phosphate phosphatase (Q8A947; experimental; PMID:25513739)
- Saccharomyces cerevisiae (strain ATCC 204508 / S288c) (Baker's yeast): PYP1, Polyol phosphate phosphatase PYP1 (P53981; physiological direction left-to-right; experimental; PMID:30240188)
- Schizosaccharomyces pombe (strain 972 / ATCC 24843) (Fission yeast): ptf1, Pdp3-interacting factor 1 (Q9P6N2; physiological direction left-to-right; by similarity)

Literature: PMID:25513739, PMID:30240188

These participants make up RHEA:47648: D-ribitol 5-phosphate + H2O = ribitol + phosphate
Gene Ontology function: GO:0110130 ribitol-5-phosphatase activity
